linoleoyl ethanolamide
Mus musculus, Comparative Toxicogenomics Database, MeSH C109347

Effects on cell and tissue processes:
- [furan affects xenobiotic metabolic process] which results in increased abundance of linoleoyl ethanolamide, in Liver (PMID 32251705)
- rhodioloside inhibits the reaction [[furan affects xenobiotic metabolic process] which results in increased abundance of linoleoyl ethanolamide], in Liver (PMID 32251705)
